Complex: Nucleotide excision repair factor 4 complex
Organism: Saccharomyces cerevisiae S288C
Complex Portal accession: CPX-1709
Also called: NEF4 complex; GG-NER; Global genome nucleotide excision repair complex

An ATP-dependent damage recognition factor required for repair of damaged, nontranscribed DNA, in a process whereby DNA is incised on both sides of the lesion, resulting in the removal of a fragment approximately 25-30 nucleotides long. Locates damage on the non-transcribed strand and in transcriptionally inactive regions of the genome, with ABF1 binding to specific sites increasing the efficiency of the repair process. RAD16 appears to generate superhelical torsion in the DNA in one direction originating from the ABF1-binding site and may remodel chromatin to generate the space for DNA repair synthesis. Subsequent to binding the DNA lesion, the NEF4 complex may serve as a nucleation site for the assembly of the other repair components for dual incision to occur.

Gene Ontology: global genome nucleotide-excision repair (GO:0070911); double-stranded DNA binding (GO:0003690); hydrolase activity, acting on acid anhydrides, in phosphorus-containing anhydrides (GO:0016818); nucleotide-excision repair factor 4 complex (GO:0000113)

Components:
- RAD7 (DNA repair protein RAD7, UniProt P06779)
- ABF1 (ARS-binding factor 1, UniProt P14164)
- RAD16 (DNA repair protein RAD16, UniProt P31244)

Evidence: biological system reconstruction evidence based on inference from background scientific knowledge used in manual assertion (ECO:0005547)
References: PMID 10915862, PMID 10601031